DUMP biosynthesis in Gamma-proteobacterium EBAC31A08

Class: Pyrimidine metabolism

Sub-pathway: dUMP from dCTP (dUTP route)
Step 2 of 2: Deoxyuridine 5'-triphosphate nucleotidohydrolase, gene dut, UniProt Q9F7S4, EC 3.6.1.23
  dUTP + H2O = dUMP + diphosphate + H(+) [RHEA:10248]
  Cofactors: Mg(2+)
  Function: This enzyme is involved in nucleotide metabolism: it produces dUMP, the immediate precursor of thymidine nucleotides and it decreases the intracellular concentration of dUTP so that uracil cannot be incorporated into DNA.
  Evidence for the pathway: by sequence model
